Reaction: Mo-molybdopterin + H(+) + AMP = Adenylated molybdopterin + molybdate
Mass and charge balanced.

The same reaction in each source database:
- ModelSEED: Molybdate + Adenylated molybdopterin = AMP + Molybdoenzyme molybdenum cofactor

Names: RXN-8348; reac_1077

Source identifiers: ModelSEED rxn30957
MetaNetX MNXR179532
